# SIN3 regulon

Organism: Saccharomyces cerevisiae S288C
Source: Gene Ontology annotations (SGD)

Activated targets (2):
- CTT1 (S000003320), catalase T: target of positive regulation of transcription by RNA polymerase II, mutant phenotype, during or as part of cellular response to heat, PMID 20398213
- ALD3 (S000004779), aldehyde dehydrogenase (NAD(+)) ALD3: target of positive regulation of transcription by RNA polymerase II, mutant phenotype, during or as part of cellular response to heat, PMID 20398213

Repressed targets (1):
- UME6 (S000002615), DNA-binding transcriptional regulator UME6: target of transcription corepressor activity, physical interaction, PMID 9150136

Regulator gene: S000005364, transcriptional regulator SIN3
